CellML model, repository biosimulations/biosimulations-physiome: A Model for Circadian Rhythms in Drosophila Incorporating the Formation of a Complex between the PER and TIM Proteins

Publication: PMID 9486845

This is an import for the model "leloup_1998a_1.1model.cellml". It is used to define a reoccuring structure within the model and may be used for multiple equations in the model. This file is known to run only in OpenCell in conjunction with the base file.

Component interface
  Y_t = Y_0 + Y_1 + Y_2 + C + C_N